Operon: yjeNO
Species: Escherichia coli K-12 MG1655
Database: RegulonDB 14.5
Location: 4385393-4386018, forward strand
Promoter sequences: the transcription start is the capital letter

Genes in order:
1. yjeN (b4157): uncharacterized protein YjeN
2. yjeO (b4158): DUF2645 domain-containing inner membrane protein YjeO

Transcription units:
- yjeN, yjeO. Weak evidence.
